# Outer capsid protein VP4 (UniProt B3SRR1, HMDBP14404); also called Hemagglutinin

Organism: Human rotavirus A64 G10P11
Specific function: Spike-forming protein that mediates virion attachment to the host epithelial cell receptors and plays a major role in cell penetration, determination of host range restriction and virulence. Rotavirus attachment and entry into the host cell probably involves multiple sequential contacts between the outer capsid proteins VP4 and VP7, and the cell receptors. It is subsequently lost, together with VP7, following virus entry into the host cell. Following entry into the host cell, low intracellular or intravesicular Ca(2+) concentration probably causes the calcium-stabilized VP7 trimers to dissociate from the virion. This step is probably necessary for the membrane-disrupting entry step and the release of VP4, which is locked onto the virion by VP7. During the virus exit from the host cell, VP4 seems to be required to target the newly formed virions to the host cell lipid rafts.Forms the spike 'foot' and 'body' and acts as a membrane permeabilization protein that mediates release of viral particles from endosomal compartments into the cytoplasm. During entry, the part of VP5* that protrudes from the virus folds back on itself and reorganizes from a local dimer to a trimer. This reorganization may be linked to membrane penetration by exposing VP5* hydrophobic region. In integrin-dependent strains, VP5* targets the integrin heterodimer ITGA2/ITGB1 for cell attachment.Forms the head of the spikes and mediates the recognition of specific host cell surface glycans. It is the viral hemagglutinin and an important target of neutralizing antibodies. In sialic acid-dependent strains, VP8* binds to host cell sialic acid, most probably a ganglioside, providing the initial contact. In some other strains, VP8* mediates the attachment to histo-blood group antigens (HBGAs) for viral entry.
Domains: Rota_VP4_MID (PF17477), VP4_helical (PF17478)

## Gene Ontology
Biological process: viral entry via permeabilization of inner membrane; permeabilization of host organelle membrane involved in viral entry into host cell; virion attachment to host cell
Cellular component: host cytoskeleton; host cell rough endoplasmic reticulum; host cell endoplasmic reticulum-Golgi intermediate compartment; viral outer capsid; host cell plasma membrane; membrane

## References
PMID 18786998